Relations of Homo sapiens CPSF2 in Comparative Toxicogenomics Database, through Pathway Commons
Pathway Commons computed the links between genes from records about chemicals. Many just mean that two genes share a chemical or a treatment in the cited papers.

CPSF2 has its expression controlled by NOG [PMID 27188386].
CPSF2 has its state changed by AQP7 [PMID 11972053, 32406909]; AQP9 [PMID 11972053, 19341753, 32406909]; AS3MT [PMID 28537708, 32406909]; CTSL [PMID 23968587, 32406909]; GSTO1 [PMID 16930657, 32406909]; PNP [PMID 12928150, 19248796, 32406909]; SLCO1B1 [PMID 16479312, 32406909].
CPSF2 is affected by 2,2',4,4'-Tetrabromodiphenyl ether [PMID 31675489]; 2,4-dibromophenyl 2,4,6-tribromophenyl ether [PMID 31675489]; FR900359 [PMID 37730182]; aristolochic acid A [PMID 33212167]; arsenite(3-) [PMID 32406909]; bisphenol A [PMID 31601247, 31675489]; butanal [PMID 26079696]; caffeine [PMID 35688186]; copper(II) sulfate [PMID 19549813]; cylindrospermopsin [PMID 24921660]; decabromodiphenyl ether [PMID 31675489]; deoxynivalenol [PMID 31863870, 35307453]; dorsomorphin [PMID 27188386]; doxorubicin [PMID 29803840]; formaldehyde [PMID 23649840]; hydrogen peroxide [PMID 20044591]; ivermectin [PMID 32959892]; lead(0) [PMID 28903495]; nickel atom [PMID 18922574, 23195993, 24768652, 25583101]; paracetamol [PMID 21420995]; pentanal [PMID 26079696]; trichostatin A [PMID 26272509, 27188386, 28542535]; urethane [PMID 28818685]; valproic acid [PMID 23179753, 25979313, 27188386, 28001369, 29154799].
CPSF2 is in a complex with G3BP1.